Pathway figure: LTBP2 Knockdown Promotes Ferroptosis in Gastric Cancer Cells through p62-Keap1-Nrf2 Pathway
Paper: LTBP2 Knockdown Promotes Ferroptosis in Gastric Cancer Cells through p62-Keap1-Nrf2 Pathway. TingAn Wang, et al. Biomed Res Int. 2022;2022:6532253. PMC9371865, F8
Possible Homo sapiens genes, matched automatically to the figure's text: LTBP2, KEAP1, GPX4
Possible Mus musculus genes, matched automatically to the figure's text: Ltbp2, 106821731, Keap1, Gpx4

Caption: Possible pathways of LTBP2 through Nrf2-mediated ferroptosis in gastric cancer cells. ↓ and ↑ indicates upstream and downstream regulation and feedback regulation.
